EC 2.1.3.3: ornithine carbamoyltransferase (BRENDA) (part 4 of 5)
Reaction: Carbamoyl phosphate + L-ornithine = phosphate + L-citrulline

Protein in Squalus acanthias: studied in [Xiong 1989]
Reaction and mechanism in Squalus acanthias: carbamoyl phosphate + L-ornithine = phosphate + L-citrulline (mechanism) [Xiong 1989]
Natural substrates and products in Squalus acanthias: carbamoyl phosphate + L-ornithine -> phosphate + L-citrulline (catalyzes the last step of mitochondrial citrulline synthesis) [Xiong 1989]
Substrates and products in Squalus acanthias: carbamoyl phosphate + L-ornithine -> phosphate + L-citrulline [Xiong 1989]
Inhibitors (-) in Squalus acanthias: citrulline (competitive to carbamoyl phosphate) [Xiong 1989]; L-norvaline [Xiong 1989]; MgCl2 (10 mM, 14% inhibition) [Xiong 1989]; NaCl (50 mM, 25% inhibition) [Xiong 1989]; ornithine [Xiong 1989]; phosphate (competitive vs. carbamoylphosphate) [Xiong 1989]
Ki in Squalus acanthias: 0.06 mM for ornithine [Xiong 1989]
Specific activity in Squalus acanthias: 27.1 µmol/min/mg [Xiong 1989]
Localisation in Squalus acanthias: mitochondrion [Xiong 1989]
Source tissue in Squalus acanthias: liver [Xiong 1989]
Subunits in Squalus acanthias: trimer (3 * 38000, SDS-PAGE) [Xiong 1989]
Molecular weight in Squalus acanthias: 38000 Da (3 * 38000, SDS-PAGE) [Xiong 1989]; 113000 Da (gel filtration) [Xiong 1989]
Storage in Squalus acanthias: -20°C, 0.05 potassium phosphate buffer, pH 7.6, 1 month, no loss of activity [Xiong 1989]
Purification in Squalus acanthias: DEAE-Sephadex, hydoxyapatite C, delta-N-(phosphonacetyl)-L-ornithine affinity chromatography [Xiong 1989]

Protein in Phaseolus vulgaris: bean [Tam 1972]; studied in [Lee 1998]
Substrates and products in Phaseolus vulgaris: carbamoyl phosphate + L-ornithine -> phosphate + L-citrulline [Tam 1972]; carbamoyl phosphate + L-ornithine <=> phosphate + L-citrulline [Tam 1972]; carbamoyl phosphate + L-ornithine -> phosphate + L-citrulline (very low activity with canaline) [Lee 1998]
Inhibitors (-) in Phaseolus vulgaris: Chlorosis-inducing toxin of Pseudomonas phaseolicola (no more than 85% inhibition) [Tam 1972]; L-cysteine (10 mM, 90% inhibition, noncompetitive vs. ornithine) [Lee 1998]; S-carbamoyl cysteine (10 mM, 90% inhibition) [Lee 1998]
Specific activity in Phaseolus vulgaris: 526 µmol/min/mg [Lee 1998]
Source tissue in Phaseolus vulgaris: leaf [Lee 1998]
Subunits in Phaseolus vulgaris: trimer (3 * 36000, SDs-PAGE) [Lee 1998]
Molecular weight in Phaseolus vulgaris: 36000 Da (3 * 36000, SDs-PAGE) [Lee 1998]; 109000 Da (gel filtration) [Lee 1998]
pH optimum in Phaseolus vulgaris: 7 (ornithine synthesis) [Tam 1972]; 8.5 (citrulline synthesis) [Tam 1972]
Temperature optimum in Phaseolus vulgaris: 40 °C [Tam 1972]
Purification in Phaseolus vulgaris: partially purified [Tam 1972]; delta-N-(phosphonoacetyl)-L-ornithine-Sepharose 6B affinity chromatography [Lee 1998]

Protein in Halobacterium salinarum: arcB (Q48296) (also known as Halobacterium salinarium, catabolic ornithine carbamoyltransferase) [Ruepp 1995]
Substrates and products in Halobacterium salinarum: carbamoyl phosphate + L-ornithine -> phosphate + L-citrulline (catabolic ornithine carbamoyltransferase, catalyzes the reverse reaction, i.e. the cleavage of citrulline) [Ruepp 1995]
Activators (+) in Halobacterium salinarum: arginine (50 mM, 2fold activatin) [Ruepp 1995]
Inhibitors (-) in Halobacterium salinarum: ADP (5 mM, 90% inhibition) [Ruepp 1995]; AMP (5 mM, 90% inhibition) [Ruepp 1995]; ATP (5 mM, 90% inhibition) [Ruepp 1995]; CTP (5 mM, 90% inhibition) [Ruepp 1995]; GTP (5 mM, 90% inhibition) [Ruepp 1995]; phosphate (slight inhibition) [Ruepp 1995]; UTP (5 mM, 90% inhibition) [Ruepp 1995]
Specific activity in Halobacterium salinarum: highest activity at 4 M KCl [Ruepp 1995]
Subunits in Halobacterium salinarum: hexamer (6 * 32000, deduced from nucleotide sequence) [Ruepp 1995]
Molecular weight in Halobacterium salinarum: 32000 Da (6 * 32000, deduced from nucleotide sequence) [Ruepp 1995]; 200000 Da (gel filtration) [Ruepp 1995]
pH optimum in Halobacterium salinarum: 8.8 (30% of maximal activity at pH 7.0) [Ruepp 1995]
Stability in Halobacterium salinarum: unstable below 1 M KCl [Ruepp 1995]
Storage in Halobacterium salinarum: 25°C, high-salt solution, 1 year, no loss of activity [Ruepp 1995]
Purification in Halobacterium salinarum: gel filtration, ammonium sulfate-mediated hydrophobic chromatography [Ruepp 1995]

Protein in Bacillus subtilis: studied in [Neway 1983]
Substrates and products in Bacillus subtilis: carbamoyl phosphate + L-ornithine -> phosphate + L-citrulline [Neway 1983]
Inhibitors (-) in Bacillus subtilis: Delta-N-Phosphonoacetyl-L-ornithine [Neway 1983]
Ki in Bacillus subtilis: 0.01 mM for phosphonacetyl-L-ornithine (between pH 7.5-9.0) [Neway 1983]
Specific activity in Bacillus subtilis: 265 µmol/min/mg [Neway 1983]
Subunits in Bacillus subtilis: x * 44000, SDS-PAGE, enzyme exists as a mixture of dimeric, tetrameric and hexameric forms, enzyme is converted to a dimer in presence of 2-mercaptoethanol [Neway 1983]
Molecular weight in Bacillus subtilis: 44000 Da (x * 44000, SDS-PAGE, enzyme exists as a mixture of dimeric, tetrameric and hexameric forms, enzyme is converted to a dimer in presence of 2-mercaptoethanol) [Neway 1983]; 90000 Da (dimeric aggregation state, sucrose density gradient centrifugation) [Neway 1983]; 167000 Da (tetrameric aggregation state, sucrose density gradient centrifugation) [Neway 1983]; 236000 Da (hexameric aggregation state, sucrose density gradient centrifugation) [Neway 1983]; 260000 Da (gel filtration) [Neway 1983]
pH optimum in Bacillus subtilis: 8.3 (bicine-NaOH buffer) [Neway 1983]
pH range in Bacillus subtilis: 6-8.3 (approx. 50% of maximal activity at pH 6.0) [Neway 1983]; 7.5-10 (nearly constant activity in this range, half-maximal activity at pH 7.0, negliable activity at pH 6.0) [Neway 1983]
pH stability in Bacillus subtilis: 8.3 (highest stability, bicine-NaOH buffer) [Neway 1983]
Storage in Bacillus subtilis: -20°C, protein concentration 1-2 mg/ml, several months, no loss of activity after repeated freezing and thawing [Neway 1983]
Purification in Bacillus subtilis: heat, ammonium sulfate, DEAE-cellulose, hydroxylapatite, DEAE-Sephacel, Bio-Gel A 1.5 [Neway 1983]

Protein in Lentilactobacillus hilgardii: studied in [de Las Rivas 2007]; arcB (Q8G998) [de Las Rivas 2009]
Natural substrates and products in Lentilactobacillus hilgardii: key protein involved in the degradation of arginine during malolactic fermentation [de Las Rivas 2007]
Metals and ions in Lentilactobacillus hilgardii: structure reveals a metal-binding site located at the 3fold molecular symmetry axis of each trimer within the hexamer [de Las Rivas 2009]
Subunits in Lentilactobacillus hilgardii: hexamer (6 * 40000, recombinant enzyme, calculated from the deduced amino acid sequence) [de Las Rivas 2007]; hexamer (6 * 40000, SDS-PAGE) [de Las Rivas 2009]
Molecular weight in Lentilactobacillus hilgardii: 40000 Da (6 * 40000, recombinant enzyme, calculated from the deduced amino acid sequence) [de Las Rivas 2007]; 240000 Da (gel filtration) [de Las Rivas 2007]; 40000 Da (6 * 40000, SDS-PAGE) [de Las Rivas 2009]; 230600 Da (gel filtration) [de Las Rivas 2009]
Crystal structure in Lentilactobacillus hilgardii: hanging drop vapor diffusion method [de Las Rivas 2007]; to 2.1 A resolution. enzyme forms a homohexamer with 32 point group symmetry. The C-terminal end from each subunit constitutes a key structural element for the stabilization of the hexameric assembly in solution [de Las Rivas 2009]
Cloning in Lentilactobacillus hilgardii: His-tag fusion protein expressed in Escherichia coli JM109(DE3) (pLys), recombinant protein is fully active [de Las Rivas 2007]
Purification in Lentilactobacillus hilgardii: recombinant protein using His-tag [de Las Rivas 2007]
Names used in Lentilactobacillus hilgardii: arcB gene product [de Las Rivas 2007]; catabolic ornithine transcarbamylase [de Las Rivas 2007]; cOTC [de Las Rivas 2007]

Protein in Alopias vulpinus: studied in [Barreca 2008, Barreca 2014]
Natural substrates and products in Alopias vulpinus: carbamoyl phosphate + L-ornithine -> phosphate + L-citrulline [Barreca 2014]
KM in Alopias vulpinus: enzyme folding/unfolding kinetics and thermodynamics, overview [Barreca 2014]
Source tissue in Alopias vulpinus: liver [Barreca 2008, Barreca 2014]
pH optimum in Alopias vulpinus: 7.8 (assay at) [Barreca 2014]
Temperature optimum in Alopias vulpinus: 25 °C (assay at) [Barreca 2014]
Thermal stability in Alopias vulpinus: 62.9 °C (melting temperature) [Barreca 2008]; 64.9 °C (melting temperature, presence of NaCl) [Barreca 2008]; 66.3 °C (melting temperature, presence of ornithine) [Barreca 2008]; 67.2 °C (melting temperature, presence of phosphate) [Barreca 2008]; 69.7 °C (melting temperature, presence of sulfate) [Barreca 2008]; 70 °C (melting temperature, presence of trehalose) [Barreca 2008]
Stability in Alopias vulpinus: in the presence of trehalose the enzyme is stabilized and it also inhibits the combined denaturation effect induced by urea and high temperature.Trehalose avoids the denaturation process through a process preserving the tertiary and secondary structures and it decreases the exposure of SH-group essential for enzymatic activity maintenance [Barreca 2008]; ornithine carbamoyltransferase unfolding states in the presence of urea and guanidine hydrochloride at 37°C, overview [Barreca 2014]
Purification in Alopias vulpinus: native enzyme by affinity chromatography using delta-N-(phosphonacetyl)-L-ornithine [Barreca 2014]
Names used in Alopias vulpinus: OCT [Barreca 2014]

Protein in Streptomyces fradiae: studied in [Szilagyi 1987]
Substrates and products in Streptomyces fradiae: carbamoyl phosphate + L-ornithine -> phosphate + L-citrulline [Szilagyi 1987]
Inhibitors (-) in Streptomyces fradiae: L-2-aminobutyrate (5-20 mM; L-isomer) [Szilagyi 1987]; ornithine (above 8 mM) [Szilagyi 1987]; Zn2+ (5-20 mM) [Szilagyi 1987]
Specific activity in Streptomyces fradiae: 50 µmol/min/mg [Szilagyi 1987]; 500 µmol/min/mg [Szilagyi 1987]
Subunits in Streptomyces fradiae: x * 40000, enzyme may be a dimer, SDS-PAGE [Szilagyi 1987]
Molecular weight in Streptomyces fradiae: 40000 Da (x * 40000, enzyme may be a dimer, SDS-PAGE) [Szilagyi 1987]; 87000 Da (gel filtration) [Szilagyi 1987]
pH optimum in Streptomyces fradiae: 9.5-10 [Szilagyi 1987]
pH range in Streptomyces fradiae: 7-10 (sharp decrease in activity below pH 9.0) [Szilagyi 1987]
Temperature optimum in Streptomyces fradiae: 40-45 °C [Szilagyi 1987]
Storage in Streptomyces fradiae: 0-4°C, 2 months, no loss of activity [Szilagyi 1987]
Purification in Streptomyces fradiae: ammonium sulfate, DEAE-cellulose, aminohexyl-agarose [Szilagyi 1987]

Protein in Campylobacter jejuni: argF (Q9PNU6) (subsp. jejuni, gene argF) [Shabalin 2012]
Natural substrates and products in Campylobacter jejuni: carbamoyl phosphate + L-ornithine -> L-citrulline + phosphate [Shabalin 2012]
Substrates and products in Campylobacter jejuni: carbamoyl phosphate + L-ornithine -> L-citrulline + phosphate (the mechanism of the aOTC-catalyzed reaction involves nucleophilic attack of the electron pair of the epsilon-amino group of L-ornithine on the carbonyl group of carbamoyl phosphate) [Shabalin 2012]
Function in Campylobacter jejuni: evolution (aOTC is a widespread enzyme that is found in a large variety of organisms from bacteria to mammals) [Shabalin 2012]; metabolism (anabolic ornithine transcarbamoylase is involved in the urea cycle and L-arginine biosynthesis) [Shabalin 2012]; the conserved active site of Campylobacter jejuni aOTC consists of residues from both carbamoyl phosphate binding and L-ornithine-binding domains of the subunit and the B2-H3 loop, residues 68-78, from an adjacent subunit of the trimer, active site structure, overview [Shabalin 2012]; physiological function (OTC catalyzes the reversible transfer of the carbamoyl group from carbamoyl phosphate to the Nepsilon atom of L-ornithine to produce L-citrulline. There are two types of enzyme: anabolic, aOTC, and catabolic, cOTC. Anabolic OTCs catalyze the forward reaction and participate in the urea cycle and L-arginine biosynthesis) [Shabalin 2012]
Subunits in Campylobacter jejuni: trimer (forms a head-to-head pseudohexamer in the asymmetric unit, each monomer is composed of an N-terminal CP-binding domain and a C-terminal ORN-binding domain joined by two interdomain helices. Conformation of the B2-H3 loop, residues 68-78, is involved in binding CP in an adjacent subunit of the trimer, overview) [Shabalin 2012]
Crystal structure in Campylobacter jejuni: unliganded aOTC, hanging drop vapor diffusion method, mixing of 500 nl 10 mg/ml protein solution with 500 nl well solution containing 25% PEG 3350, 0.2 M NaCl, 0.1 M HEPES, pH 8.0, room temperature, 1 week, X-ray diffraction structure determination and analysis at 2.7 A resolution, molecular replacement and modeling [Shabalin 2012]
Cloning in Campylobacter jejuni: gene argF, expression of His-tagged aOTC in Escherichia coli strain BL21-CodonPlus(DE3)-RIL [Shabalin 2012]
Purification in Campylobacter jejuni: gene argF, expression of His-tagged aOTC in Escherichia coli strain BL21-CodonPlus(DE3)-RIL [Shabalin 2012]
Names used in Campylobacter jejuni: anabolic ornithine transcarbamoylase [Shabalin 2012]; AOTC [Shabalin 2012]; ornithine carbamoyltransferase [Shabalin 2012]; OTC [Shabalin 2012]

Protein in Chlorella vulgaris var. autotrophica: studied in [Laliberte 1990]
Natural substrates and products in Chlorella vulgaris var. autotrophica: carbamoyl phosphate + L-ornithine -> phosphate + L-citrulline (anabolic function) [Laliberte 1990]
Substrates and products in Chlorella vulgaris var. autotrophica: carbamoyl phosphate + L-ornithine -> phosphate + L-citrulline [Laliberte 1990]
Inhibitors (-) in Chlorella vulgaris var. autotrophica: Cd2+ (1 mM, 99% inhibition) [Laliberte 1990]; Cu2+ (1 mM, 75% inhibition) [Laliberte 1990]; not inhibited by 10 mM 2-oxoglutarate, proline, glutamate, aspartate, acetylglutamate, pyruvate, oxaloacetate, glycine, acetylornithine, ATP, GTP, CTP, L-asparagine, arginine and glutamine [Laliberte 1990]; norvaline [Laliberte 1990]; p-chloromercuribenzoate [Laliberte 1990]; phosphate [Laliberte 1990]; Zn2+ (1 mM, 44% inhibition) [Laliberte 1990]
Ki in Chlorella vulgaris var. autotrophica: 0.09 mM for norvaline [Laliberte 1990]; 1 mM for phosphate [Laliberte 1990]
Localisation in Chlorella vulgaris var. autotrophica: mitochondrion (soluble matrix) [Laliberte 1990]
pH optimum in Chlorella vulgaris var. autotrophica: 9 [Laliberte 1990]

Protein in Sus scrofa: studied in [Koger 1994]
Substrates and products in Sus scrofa: carbamoyl phosphate + L-ornithine -> phosphate + L-citrulline [Koger 1994]
Inhibitors (-) in Sus scrofa: Delta-N-Phosphonoacetyl-L-ornithine [Koger 1994]; Phenylglyoxal (complete inactivation after 1 h incubation) [Koger 1994]; phosphate [Koger 1994]
Ki in Sus scrofa: 0.00013 mM for Delta-N-Phosphonoacetyl-L-ornithine [Koger 1994]
Specific activity in Sus scrofa: 26.4 µmol/min/mg [Koger 1994]
Source tissue in Sus scrofa: liver [Koger 1994]
Subunits in Sus scrofa: trimer (3 * 37000, SDS-PAGE) [Koger 1994]
Molecular weight in Sus scrofa: 37000 Da (3 * 37000, SDS-PAGE) [Koger 1994]; 107000 Da (gel filtration, sedimentation equilibrium) [Koger 1994]
pH optimum in Sus scrofa: 8 (sharp decrease in activity between pH 8.4 and 8.8) [Koger 1994]
Storage in Sus scrofa: -20°C, several weeks, no loss of activity [Koger 1994]
Purification in Sus scrofa: ammonium sulfate, Sephacryl S-200, delta-N-phosphonoacetyl-L-ornithine affinity chromatography [Koger 1994]

Protein in Pseudomonas savastanoi pv. phaseolicola: argK (P68747) (gene argK) [Chen 2015]
Natural substrates and products in Pseudomonas savastanoi pv. phaseolicola: carbamoyl phosphate + L-Orn-Ala-hArg -> phosphate + L-Cit-Ala-hArg (the enzyme produces Cit-Ala-hArg from tripeptide Orn-Ala-hArg and carbamyl phosphate as substrates) [Chen 2015]; carbamoyl phosphate + L-ornithine -> phosphate + L-citrulline [Chen 2015]
Substrates and products in Pseudomonas savastanoi pv. phaseolicola: carbamoyl phosphate + L-Orn-Ala-hArg -> phosphate + L-Cit-Ala-hArg [Chen 2015]
Inhibitors (-) in Pseudomonas savastanoi pv. phaseolicola: Ndelta(N'-sulfo-diaminophosphinyl)-ornithyl-alanyl-homoarginine and Ndelta (N'-sulfo-diaminophosphinyl)-ornithine are irreversible inhibitor of ornithine transcarbamylase attributed to the chemical structure similarity with tetrahedral intermediates in OTCase mechanism. But the enzyme from Pseudomona syringae pv. phaseolicola shows resistance against the phytotoxic compounds.Inhibition of OTCase blocks the biosynthesis of arginine in vivo and leads to a reduction of protein synthesis [Chen 2015]
Function in Pseudomonas savastanoi pv. phaseolicola: physiological function (the enzyme ArgK in Pseudomona syringae pv. phaseolicola is resonsible for self-defense in the antimetabolic phytotoxin phaseolotoxin, a sulfodiaminophosphinyl tripeptide produced to inhibit plant host cell's ornithine transcarbamylase activity and induce arginine auxotrophic phenotype. Phaseolotoxin-resistant OTCase ArgK acts as a functional replacement of housekeeping OTCase ArgF, which is the acting target of phaseolotoxin, to confer phaseolotoxin producers with self-resistance. But neither transcriptional regulator nor thermal regulation related protein encoding gene is detected from PHT biosynthetic gene cluster) [Chen 2015]
Variants in Pseudomonas savastanoi pv. phaseolicola: generation of in-frame deletion mutants of ArgK [Chen 2015]
pH optimum in Pseudomonas savastanoi pv. phaseolicola: 8 (assay at) [Chen 2015]
Temperature optimum in Pseudomonas savastanoi pv. phaseolicola: 28 °C (assay at) [Chen 2015]
Cloning in Pseudomonas savastanoi pv. phaseolicola: gene argK, overexpression of His-tagged enzyme [Chen 2015]
Purification in Pseudomonas savastanoi pv. phaseolicola: recombinant His-tagged enzyme [Chen 2015]
Names used in Pseudomonas savastanoi pv. phaseolicola: ArgK [Chen 2015]; ornithine transcarbamylase [Chen 2015]; otcase [Chen 2015]

Protein in Lathyrus sativus: putrescine synthase has inherent activities of agmatine iminohydrolase, putrescine carbamoyltransferase, ornithine carbamoyltransferase and carbamate kinase [Srivenugopal 1981]
Substrates and products in Lathyrus sativus: carbamoyl phosphate + L-ornithine <=> phosphate + L-citrulline (enzyme also catalyzes the reactions of EC 2.1.3.6, EC 2.7.2.2 and EC 3.5.3.12, thus acting as putrescine synthase converting agmatine and ornithine into putrescine and citrulline) [Srivenugopal 1981]
Specific activity in Lathyrus sativus: 0.47 µmol/min/mg (multifunctional enzyme) [Srivenugopal 1981]
Localisation in Lathyrus sativus: cytoplasm [Srivenugopal 1981]
Source tissue in Lathyrus sativus: seedling [Srivenugopal 1981]
Subunits in Lathyrus sativus: monomer (1 * 55000, multifunctional enzyme, SDS-PAGE) [Srivenugopal 1981]
Molecular weight in Lathyrus sativus: 55000 Da (1 * 55000, multifunctional enzyme, SDS-PAGE) [Srivenugopal 1981]; 56000 Da (multifunctional enzyme with agmatine iminohydrolase, putrescine carbamoyltransferase, ornithine carbamoyltransferase and carbamate kinase activity, gel filtration) [Srivenugopal 1981]
pH optimum in Lathyrus sativus: 8 [Srivenugopal 1981]
Stability in Lathyrus sativus: prolonged dialysis and freeze-thawing causes loss of activity [Srivenugopal 1981]; purified enzyme is highly unstable even in the presence of glycerol, dithiothreitol and Mg2+ [Srivenugopal 1981]
Storage in Lathyrus sativus: 4°C, 48 h, complete loss of activity [Srivenugopal 1981]
Purification in Lathyrus sativus: putrescine synthase has inherent activities of agmatine iminohydrolase, putrescine carbamoyltransferase, ornithine carbamoyltransferase and carbamate kinase, ammonium sulfate, putrescine-Sepharose affinity column [Srivenugopal 1981]

Protein in Pseudomonas syringae: pv. phaseolicola [Jahn 1987]; pv. phaseolicola, induction of enzyme expression by carbamoylphosphate, enzyme expression is independent of temperature and regulated directly by a compound resembling the inorganic moiety of phaseolotoxin [Lopez-Lopez 2004]
Natural substrates and products in Pseudomonas syringae: carbamoyl phosphate + L-ornithine => phosphate + L-citrulline (anabolic function) [Jahn 1987]
Substrates and products in Pseudomonas syringae: carbamoyl phosphate + L-ornithine => phosphate + L-citrulline [Jahn 1987]
Inhibitors (-) in Pseudomonas syringae: isoform 2 is not inhibited by phaseolotoxin and ornithine-delta-P(O)(NH2)-NH-SO3H [Jahn 1987]; N-delta-(phosphosulfamyl)ornithylalanylhomoarginine (inhibition of isoform 1 only) [Jahn 1987]; N5-[amino(sulfoamino)phosphoryl]-L-ornithyl-L-alanyl-N6-carbamimidoyl-L-lysine (inhibition of isoform 1 only) [Jahn 1987]
Specific activity in Pseudomonas syringae: 4.02 µmol/min/mg [Jahn 1987]
Variants in Pseudomonas syringae: null mutant of argK encoding phaseolotoxin resistant isozyme, enzyme expression is independent of temperature and regulated directly by a compound resembling the inorganic moiety of phaseolotoxin [Lopez-Lopez 2004]
Molecular weight in Pseudomonas syringae: 110000 Da (gel filtration) [Jahn 1987]
pH optimum in Pseudomonas syringae: 8.4 (phaseolotoxin insensitive isoform 2) [Jahn 1987]; 8.5-9.5 (phaseolotoxin sensitive isoform 1) [Jahn 1987]
Purification in Pseudomonas syringae: isoforms 1 and 2 [Jahn 1987]

Protein in Alnus glutinosa: isoenzyme 1 [Martin 1983]
Substrates and products in Alnus glutinosa: carbamoyl phosphate + L-ornithine -> phosphate + L-citrulline [Martin 1983]
Inhibitors (-) in Alnus glutinosa: ornithine [Martin 1983]
Ki in Alnus glutinosa: 1.7 mM for ornithine (at 2 mM carbamoyl phosphate) [Martin 1983]; 3.6 mM for ornithine (at 10 mM carbamoyl phosphate) [Martin 1983]
kcat in Alnus glutinosa: 18 s-1 for ornithine [Martin 1983]
Specific activity in Alnus glutinosa: 5.56 µmol/min/mg (isoenzyme 1) [Martin 1983]
Source tissue in Alnus glutinosa: root nodule [Martin 1983]
Molecular weight in Alnus glutinosa: 200000 Da (gradient PAGE) [Martin 1983]
pH optimum in Alnus glutinosa: 7.8 [Martin 1983]
pH range in Alnus glutinosa: 6-9 [Martin 1983]
Temperature optimum in Alnus glutinosa: 35-45 °C [Martin 1983]
Purification in Alnus glutinosa: DEAE-Sephacel, hydroxylapatite, preparative PAGE, isoenzyme 1 [Martin 1983]

Protein in Daucus carota: carrot [Baker 1983]
Reaction and mechanism in Daucus carota: carbamoyl phosphate + L-ornithine = phosphate + L-citrulline (ordered sequential mechanism, carbamoylphosphate binds first, followed by L-ornithine, L-citrulline leaves first, followed by phosphate) [Baker 1983]
Substrates and products in Daucus carota: carbamoyl phosphate + L-ornithine -> phosphate + L-citrulline [Baker 1983]
Inhibitors (-) in Daucus carota: 1,4-diaminobutane (100 mM, 50% inhibition) [Baker 1983]; agmatine (13 mM, 50% inhibition) [Baker 1983]; arginine (L-isomer, 8 mM, 50% inhibition) [Baker 1983]; L-norvaline (2 mM, 50% inhibition) [Baker 1983]; not inhibited by lysine and alpha-methyl-L-ornithine [Baker 1983]; phosphate (competitive vs. carbamoylphosphate) [Baker 1983]
Source tissue in Daucus carota: cell suspension culture [Baker 1983]
Molecular weight in Daucus carota: 158000 Da (gel filtration) [Baker 1983]
pH optimum in Daucus carota: 7.5 (half-maximal activity at pH 9.0) [Baker 1983]
pH range in Daucus carota: 7.5-9 (approx. 50% of maximal activity at pH 9.0) [Baker 1983]

Protein in Caretta caretta: loggerhead turtle [Bellocco 2002a]
Substrates and products in Caretta caretta: carbamoyl phosphate + L-ornithine -> phosphate + L-citrulline [Bellocco 2002a]
Specific activity in Caretta caretta: 224 µmol/min/mg [Bellocco 2002a]
Source tissue in Caretta caretta: liver [Bellocco 2002a]
Subunits in Caretta caretta: trimer (3 * 38000, SDS-PAGE) [Bellocco 2002a]
Molecular weight in Caretta caretta: 38000 Da (3 * 38000, SDS-PAGE) [Bellocco 2002a]; 112000 Da (gel filtration) [Bellocco 2002a]
Thermal stability in Caretta caretta: 60 °C (half-life: 116 min) [Bellocco 2002a]; 64 °C (half-life: 39 min) [Bellocco 2002a]; 66 °C (half-life: 10 min) [Bellocco 2002a]; 67 °C (half-life: 7 min) [Bellocco 2002a]; 70 °C (half-life: 5 min) [Bellocco 2002a]
Purification in Caretta caretta: heat treatment, delta-N-(phosphonacetyl)-L-ornithine affinity chromatography [Bellocco 2002a]

Protein in Spinacia oleracea: studied in [Bellocco 2002b]
Reaction and mechanism in Spinacia oleracea: carbamoyl phosphate + L-ornithine = phosphate + L-citrulline (ordered bi-bi-sequential reaction mechanism, carbamoylphosphate binds first followed by L-ornithine, L-citrulline leaves first followed by phosphate) [Bellocco 2002b]
Substrates and products in Spinacia oleracea: carbamoyl phosphate + L-ornithine -> phosphate + L-citrulline [Bellocco 2002b]
Inhibitors (-) in Spinacia oleracea: ornithine (competitive vs. carbamoylphosphate in the presence of phosphate) [Bellocco 2002b]
Specific activity in Spinacia oleracea: 436 µmol/min/mg [Bellocco 2002b]
Subunits in Spinacia oleracea: trimer (3 * 40000, SDS-PAGE) [Bellocco 2002b]
Molecular weight in Spinacia oleracea: 40000 Da (3 * 40000, SDS-PAGE) [Bellocco 2002b]; 118000 Da (gel filtration) [Bellocco 2002b]
Thermal stability in Spinacia oleracea: 56 °C (half-live: 99 min) [Bellocco 2002b]; 58 °C (half-life: 60 min) [Bellocco 2002b]; 64 °C (half-life: 11 min) [Bellocco 2002b]; 68 °C (half-life: 10.5 min, half-life increases to 45 min in the presence of 50 mM ornithine) [Bellocco 2002b]
Purification in Spinacia oleracea: ammonium sulfate, heat, activated charcoal, delta-N-(phosphonacetyl)-L-ornithine affinity chromatography [Bellocco 2002b]

Protein in Piaractus mesopotamicus: studied in [Monzani 2008]
Substrates and products in Piaractus mesopotamicus: carbamoyl phosphate + L-ornithine -> phosphate + L-citrulline [Monzani 2008]
KM in Piaractus mesopotamicus: 0.0008 mM for Carbamoyl phosphate (liver enzyme, presence of putrescine, pH 7.0) [Monzani 2008]; 0.001 mM for L-ornithine (liver enzyme, presence of putrescine, pH 7.0) [Monzani 2008]; 0.00176 mM for Carbamoyl phosphate (liver enzyme, pH 7.0) [Monzani 2008]; 0.00232 mM for L-ornithine (liver enzyme, pH 7.0) [Monzani 2008]
Source tissue in Piaractus mesopotamicus: alevin (i.e. a larval salmonid that has hatched but has not fully absorbed its yolk sac) [Monzani 2008]; kidney (of adult) [Monzani 2008]; larva [Monzani 2008]; liver (of adult) [Monzani 2008]; ornthine carbamoyltransferase is present in all developmental phases [Monzani 2008]
pH optimum in Piaractus mesopotamicus: 7 [Monzani 2008]

Protein in Salmonella enterica subsp. enterica serovar Typhimurium: studied in [Abdelal 1977]
Reaction and mechanism in Salmonella enterica subsp. enterica serovar Typhimurium: carbamoyl phosphate + L-ornithine = phosphate + L-citrulline (mechanism) [Abdelal 1977]
Substrates and products in Salmonella enterica subsp. enterica serovar Typhimurium: carbamoyl phosphate + L-ornithine -> phosphate + L-citrulline [Abdelal 1977]
Inhibitors (-) in Salmonella enterica subsp. enterica serovar Typhimurium: arginine (5 mM, 42% inhibition) [Abdelal 1977]
Specific activity in Salmonella enterica subsp. enterica serovar Typhimurium: 1901 µmol/min/mg [Abdelal 1977]
Subunits in Salmonella enterica subsp. enterica serovar Typhimurium: trimer (3 * 39000, SDS-PAGE) [Abdelal 1977]
Molecular weight in Salmonella enterica subsp. enterica serovar Typhimurium: 39000 Da (3 * 39000, SDS-PAGE) [Abdelal 1977]; 116000 Da (sucrose density gradient ultracentrifugation) [Abdelal 1977]
pH optimum in Salmonella enterica subsp. enterica serovar Typhimurium: 8 [Abdelal 1977]
pH range in Salmonella enterica subsp. enterica serovar Typhimurium: 7-9 (50% of maximal activity at pH 9.0, 70% at pH 7.0) [Abdelal 1977]
Purification in Salmonella enterica subsp. enterica serovar Typhimurium: protamine sulfate, ammonium sulfate, diethylaminoethyl-cellulose, Sephadex G-150, hydroxylapatite [Abdelal 1977]

References:
[Srivenugopal 1981] Srivenugopal, K.S.; Adiga, P.R. Enzymic conversion of agmatine to putrescine in Lathyrus sativus seedlings. Purification and properties of a multifunctional enzyme (putrescine synthase) (1981), J. Biol. Chem., 256, 9532-9541.
[Tam 1972] Tam, L.Q.; Patil, S.S. Mode of action of the toxin from Pseudomonas phaseolicola. II. Mechanism of inhibition of bean ornithine carbamoyltransferase (1972), Plant Physiol., 49, 808-812.
[Laliberte 1990] Laliberte, G.; Hellebust, J.A. Partial characterization of ornithine carbamoyltransferase in three microalgae (1990), Plant Physiol., 93, 62-66.
[Jahn 1987] Jahn, O.; Sauerstein, J.; Reuter, G. Characterization of two ornithine carbamoyltransferases from Pseudomonas syringae pv. phaseolicola, the producer of phaseolotoxin (1987), Arch. Microbiol., 147, 174-178.
[Szilagyi 1987] Szilagyi, I.; Vargha, G.; Szabo, G. Ornithine carbamoyltransferase of Streptomyces fradiae: purification and properties (1987), FEMS Microbiol. Lett., 48(1), 115-119.
[Abdelal 1977] Abdelal, A.T.H.; Kennedy, E.H.; Nainan, O. Ornithine transcarbamylase from Salmonella typhimurium: purification, subunit composition, kinetic analysis, and immunological cross-reactivity (1977), J. Bacteriol., 129, 1387-1396.
[Martin 1983] Martin, F.; Hirel, B.; Gadal, P. Purification and properties of ornithine carbamoyltransferase 1 from Alnus glutinosa root nodules (1983), Z. Pflanzenphysiol., 111, 413-422.
[Baker 1983] Baker, S.R.; Yon, R.J. Characterization of ornithine carbamoyltransferase from cultured carrot cells of low embryogenic potential (1983), Phytochemistry, 22, 2171-2174.
[Neway 1983] Neway, J.O.; Switzer, R.L. Purification, characterization, and physiological function of Bacillus subtilis ornithine transcarbamylase (1983), J. Bacteriol., 155, 512-521.
[Xiong 1989] Xiong, X.; Anderson, P.M. Purification and properties of ornithine carbamoyl transferase from liver of Squalus acanthias (1989), Arch. Biochem. Biophys., 270, 198-207.
[Koger 1994] Koger, J.B.; Howell, R.G.; Kelly, M.; Jones, E.E. Purification and properties of porcine liver ornithine transcarbamylase (1994), Arch. Biochem. Biophys., 309, 293-299.
[Ruepp 1995] Ruepp, A.; Mueller, H.N.; Lottspeich, F.; Soppa, J. Catabolic ornithine transcarbamylase of Halobacterium halobium (salinarium): purification, characterization, sequence determination, and evolution (1995), J. Bacteriol., 177, 1129-1136.
[Lee 1998] Lee, Y.; Jun, B.O.; Kim, S.G.; Kwon, Y.M. Purification of ornithine carbamyltransferase from kidney bean (Phaseolus vulgaris) leaves and comparison of the properties of the enzyme from canavanine-containing and -deficient plants (1998), Planta, 205, 375-379.
[Bellocco 2002a] Bellocco, E.; Di Salvo, C.; Lagana, G.; Leuzzi, U.; Tellone, E.; Kotyk, A.; Galtieri, A. Purification and properties of ornithine carbamoyltransferase from loggerhead turtle liver (2002), Physiol. Res., 51, 151-158.
[Bellocco 2002b] Bellocco, E.; Di Salvo, C.; Lagana, G.; Galtieri, A.; Ficarra, S.; Kotyk, A.; Leuzzi, U. Ornithine carbamoyltransferase from Spinacia oleracea: purification and characterization (2002), Biol. Plant., 45, 533-538.
[Lopez-Lopez 2004] Lopez-Lopez, K.; Hernandez-Flores, J.L.; Cruz-Aguilar, M.; Alvarez-Morales, A. In Pseudomonas syringae pv. phaseolicola, expression of the argK gene, encoding the phaseolotoxin-resistant ornithine carbamoyltransferase, is regulated indirectly by temperature and directly by a precursor resembling carbamoylphosphate (2004), J. Bacteriol., 186, 146-153.
[de Las Rivas 2007] de Las Rivas, B.; Rodriguez, H.; Angulo, I.; Munoz, R.; Mancheno, J.M. Overexpression, purification, crystallization and preliminary structural studies of catabolic ornithine transcarbamylase from Lactobacillus hilgardii (2007), Acta Crystallogr. Sect. F, 63, 563-567.
[Monzani 2008] Monzani, P.S.; Moraes, G. Urea cycle enzymes through the development of pacu (Piaractus mesopotamicus): the role of ornithine carbamoyl transferase (2008), Fish Physiol. Biochem., 34, 139-149.
[Barreca 2008] Barreca, D.; Bellocco, E.; Lagana , G.; Leuzzi, U.; Magazu¹, S.; Migliardo, F.; Galtieri, A. Spectroscopic investigation of structure-breakers and structure-makers on ornithine carbamoyltransferase (2008), Food Chem., 106, 1438-1442.
[de Las Rivas 2009] de Las Rivas, B.; Fox, G.C.; Angulo, I.; Ripoll, M.M.; Rodriguez, H.; Munoz, R.; Mancheno, J.M. Crystal structure of the hexameric catabolic ornithine transcarbamylase from Lactobacillus hilgardii: Structural insights into the oligomeric assembly and metal binding (2009), J. Mol. Biol., 393, 425-434.
[Shabalin 2012] Shabalin, I.G.; Porebski, P.J.; Cooper, D.R.; Grabowski, M.; Onopriyenko, O.; Grimshaw, S.; Savchenko, A.; Chruszcz, M.; Minor, W. Structure of anabolic ornithine carbamoyltransferase from Campylobacter jejuni at 2.7 A resolution (2012), Acta Crystallogr. Sect. F, 68, 1018-1024.
[Barreca 2014] Barreca, D.; Lagana, G.; Ficarra, S.; Tellone, E.; Leuzzi, U.; Galtieri, A.; Bellocco, E. Ornithine carbamoyltransferase unfolding states in the presence of urea and guanidine hydrochloride (2014), Appl. Biochem. Biotechnol., 172, 854-866.
[Chen 2015] Chen, L.; Li, P.; Deng, Z.; Zhao, C. Ornithine transcarbamylase ArgK plays a dual role for the self-defense of phaseolotoxin producing pseudomonas syringae pv. Phaseolicola (2015), Sci. Rep., 5, 12892-12901.